kiss1rb (ZFIN:ZDB-GENE-060526-54)
Organism: Danio rerio
Type: Gene Ontology causal activity model

Annotated activities:
- kiss1rb acts causally upstream of or within positive regulation of DNA-templated transcription [direct assay: PMID 22499582]
- kiss1rb has neuropeptide receptor activity [direct assay: PMID 18509165]
Other statements:
- kiss1rb (located in cell surface) [direct assay: PMID 22499582]
- kiss1rb (located in cytoplasm) [direct assay: PMID 22499582]
- kiss1rb (located in nucleus) [direct assay: PMID 22499582]